Reaction: 1-5,8,11,14,17-eicosapentaenoyl-2-5,8,11,14,17-eicosapentaenoyl-sn-glycerol-3-phosphate + ethanolamine = Phosphatidylethanolamine(20:5(5Z,8Z,11Z,14Z,17Z)/20:5(5Z,8Z,11Z,14Z,17Z)) + H2O
Not balanced or not checked.
Compounds:
- 1-5,8,11,14,17-eicosapentaenoyl-2-5,8,11,14,17-eicosapentaenoyl-sn-glycerol-3-phosphate (MNXM1093571; biggM:pa205n3)
- ethanolamine (MNXM218; chebi:57603), C2H8NO, charge 1, SMILES [NH3+]CCO
- Phosphatidylethanolamine(20:5(5Z,8Z,11Z,14Z,17Z)/20:5(5Z,8Z,11Z,14Z,17Z)) (MNXM1093898; biggM:pe205n3)
- H2O (WATER; mnx:WATER), H2O, charge 0, SMILES [H]O[H]

The same reaction in each source database:
- BiGG: Ethanolamine + H+ + 1-5,8,11,14,17-eicosapentaenoyl-2-5,8,11,14,17-eicosapentaenoyl-sn-glycerol-3-phosphate = H2O H2O + Phosphatidylethanolamine(20:5(5Z,8Z,11Z,14Z,17Z)/20:5(5Z,8Z,11Z,14Z,17Z))

Names: Phospholipase D (20:5(5Z,8Z,11Z,14Z,17Z)/20:5(5Z,8Z,11Z,14Z,17Z)) (phosphatidylethanolamine)

Source identifiers: BiGG PLDPE_EPA_EPA_c
MetaNetX MNXR162194
